Pathway figure: Novel mechanisms underlying inhibition of inflammation-induced angiogenesis by dexamethasone and gentamicin via PI3K/AKT/NFKB/VEGF pathways in acute radiation proctitis
Paper: Novel mechanisms underlying inhibition of inflammation-induced angiogenesis by dexamethasone and gentamicin via PI3K/AKT/NF-κB/VEGF pathways in acute radiation proctitis. Yousong Li, et al. Sci Rep. 2022;12:14116. PMC9388498, F10
Candidate Homo sapiens genes, from OCR of the figure and alias matching: IL18, AKT1, AKT2, AKT3, IKBKG, BAS, BCL2, NFKB1, AQP3

Caption: Novel mechanisms underlying inhibition of inflammation-induced angiogenesis by DXM + GM enema via PI3K/AKT/NF-κB/VEGF pathways in ARP mice. Radiation stimulates PI3K/AKT signaling pathway, which triggers intracellular signal cascade reaction, activates NF-κB and other pro-inflammatory cytokines. NF-κB promotes the transcription of IL-1β, VEGF and Bcl-2. IL-1β activates NF-κB and amplifies inflammatory. VEGF promotes angiogenesis and Bcl-2 exerts anti-apoptotic activity. Interestingly, DXM + GM enema exerts anti-inflammation and anti-angiogenesis by downregulating PI3K/AKT/NF-κB/VEGF and IL-1β/NF-κB signaling pathways and upregulating PHLPP2 and NEMO. Moreover, DXM + GM enema induced apoptosis by increasing Bax and suppressing Bcl-2 mediated by PI3K/AKT signaling pathway. Besides which, DXM + GM enema inhibits inflammation by upregulating AQP3 and inhibits angiogenesis by downregulating AQP1.
